Betaxolol
Oryctolagus cuniculus, Comparative Toxicogenomics Database, MeSH D015784

Effects on cell and tissue processes:
- Betaxolol results in increased apoptotic process, in Cornea, Stromal Cells (PMID 38325520)
